Type: peptide

Targets:
κ receptor [OPRK1] (agonist, full agonist; pKi 7.9; human; PMID 7624359)
κ receptor [Oprk1] (agonist, full agonist; pKi 9.1; rat; PMID 8234341)

Ligand: β-neoendorphin